Slc10a5, solute carrier family 10, member 5 (Rattus norvegicus)
============================================================

Lipid-related gene in the LIPID MAPS Proteome Database (LMP013320). Gene ID 310230. UniProt Q4JLT5.

Alternate names: sodium/bile acid cotransporter 5; Na(+)/bile acid cotransporter 5; solute carrier family 10 member 5; solute carrier family 10 (sodium/bile acid cotransporter family), member 5;
Map Location: 2q23
Similarity: Belongs to the bile acid:sodium symporter (BASS) (TC 2.A.28) family
Subcellular Location: Membrane ; Multi-pass membrane protein .
GO function: bile acid:sodium symporter activity (IEA)
GO component: integral component of membrane (IEA)
Domains: Bile acid:sodium symporter/arsenical resistance protein Acr3